MNXR110995: (2S)-flavan-4-one,2-oxoglutarate:oxygen oxidoreductase (3-hydroxylating)

Reaction: 2-oxoglutarate + (2S)-flavanone + O2 = CO2 + succinate + (2R,3R)-Dihydroflavonol
Mass and charge balanced.
Compounds:
- 2-oxoglutarate (MNXM1368744; chebi:16810), C5H4O5, charge -2, SMILES O=C([O-])CCC(=O)C(=O)[O-]
- (2S)-flavanone (MNXM730001; chebi:15606), C15H12O2, charge 0, SMILES O=C1C[C@@H](C2=CC=CC=C2)OC2=C1C=CC=C2
- O2 (MNXM735438; chebi:15379), O2, charge 0, SMILES O=O
- CO2 (MNXM13; chebi:16526), CO2, charge 0, SMILES O=C=O
- succinate (MNXM25; chebi:30031), C4H4O4, charge -2, SMILES O=C([O-])CCC(=O)[O-]
- (2R,3R)-Dihydroflavonol (MNXM730550; keggC:C21417), C15H12O3, charge 0, SMILES O=C1C2=CC=CC=C2O[C@H](C2=CC=CC=C2)[C@H]1O
EC numbers: 1.14.11.9 (flavanone 3-dioxygenase)

The same reaction in each source database:
- KEGG R07329 ((2S)-flavan-4-one,2-oxoglutarate:oxygen oxidoreductase (3-hydroxylating)): (2S)-Flavanone + 2-Oxoglutarate + Oxygen <=> (2R,3R)-Dihydroflavonol + Succinate + CO2
- ModelSEED rxn05073 (flavanone,2-oxoglutarate:oxygen oxidoreductase (3-hydroxylating); R07329): O2 + 2-Oxoglutarate + Flavanone = CO2 + Succinate + Dihydroflavonol
- ModelSEED rxn15670 (flavanone,2-oxoglutarate:oxygen oxidoreductase (3-hydroxylating); R07329): O2 + 2-Oxoglutarate + (2S)-Flavanone = CO2 + Succinate + Dihydroflavonol
